MNXR122480: L-sorbose 1-dehydrogenase

Reaction: a reduced two electron carrier + 1-dehydro-L-sorbose = keto-L-sorbose + Acceptor
Not balanced or not checked.
EC numbers: 1.1.99.32 (L-sorbose 1-dehydrogenase)

The same reaction in each source database:
- MetaCyc RXN-8782: keto-L-sorbose + an oxidized electron carrier => L-sorbosone + a reduced two electron carrier
- ModelSEED rxn42587: Acceptor + keto-L-sorbose = L-Sorbosone + Donor-H2
